Category: PI3K-Akt/NF-kappa B signaling pathway
Organism: Homo sapiens
Source: CPAD, pathway

Members (7):
1. AURKB, CXCL8, FAM168A, ID1, KISS1, MT1X, SPHK1